Regulon: FMN regulon
Species: Thermoanaerobacter italicus Ab9
Database: RegPrecise 3
Biological process: Riboflavin biosynthesis
Effector: Flavin mononucleotide
Regulator family: RF00050
Regulog: FMN - Thermoanaerobacterales
Regulator type: RNA regulatory element
Size: 5 genes in 2 operons
Method: comparative genomics reconstruction; positions are relative to the first gene's start codon

Regulated operons:
Operon ribD-ribE-ribBA-ribH
  Element: AAAACCTTCAGGGAT... at -198 (score 113.7)
  ribD (Thit_0021): Diaminohydroxyphosphoribosylaminopyrimidine deaminase (EC 3.5.4.26) / 5-amino-6-(5-phosphoribosylamino)uracil reductase (EC 1.1.1.193)
  ribE (Thit_0022): Riboflavin synthase alpha chain (EC 2.5.1.9)
  ribBA (Thit_0023): 3,4-dihydroxy-2-butanone 4-phosphate synthase / GTP cyclohydrolase II (EC 3.5.4.25)
  ribH (Thit_0024): 6,7-dimethyl-8-ribityllumazine synthase (EC 2.5.1.9)
Operon ribU
  Element: TAAATCTTCGGGGCA... at -209 (score 120.1)
  ribU (Thit_0536): Substrate-specific component RibU of riboflavin ECF transporter
